EC 3.4.24.B4: matrix metalloproteinase-13 (BRENDA) (part 12 of 13)
Reaction: proteolytic degradation of proteins

Cloning (continued):
- semi-quantitative RT-PCR expression analysis of MMP-13 in gingiva, lack of transcription-translation coupling on MMP-13 expression in experimental periodontal disease; Rattus norvegicus [Emingil 2010]
- the MMP-13 gene is localized on chromosome 11q22.3, MMP13 DNA and amino acid sequence determination and analysis, genotyping; Homo sapiens [Pirhan 2009]
- transient expression of a -148 rat MMP-13 promoter construct, subcloned upstream of a CAT reporter gene in pSV0, and of the mutant pGL2-MMP-13 promoter construct in UMR106-01 cells, real time quantitative RT-PCR expression analysis, overview; Rattus norvegicus [Shimizu 2010]

Purification:
- CTD affinity column chromatography; Homo sapiens [Zhang 2010]
- purification and refolding of recombinant His-tagged catalytic domain; Homo sapiens [Zhang 2015]
- purification of the secreted enzyme from the cell culture medium; Rattus norvegicus [Barmina 1999]
- recombinant; Gallus gallus [Zijlstra 2004]
- recombinant catalytic enzyme fragment from Escherichia coli; Homo sapiens [Moy 2000]
- recombinant enzyme and truncated mutant from myeloma cell culture medium; Homo sapiens [Knaeuper 1997]
- recombinant from Escherichia coli; Mus musculus [Botos 1999]
- recombinant procollagenase 3 from NSO mouse myeloma cell culture medium; Homo sapiens [Knaeuper 1996]
- recombinant protein, from inclusion bodies; Cervus nippon [Zhang 2016]
- recombinant refolded enzyme form Escherichia coli; Homo sapiens [Deng 2000]
- SP Sepharose column chromatography and Superdex 75 gel filtration; Homo sapiens [Taylor 2011]

Renaturation:
- a chromatographic method is used to refold the Histidine-tagged (His-tagged) catalytic domain of MMP-13. After the optimization of gradient elution modes and chromatographic conditions, the recovery yield reaches 83% with a relative activity of 92%. Addition of small molecule inhibitors to prevent slight autoproteolytic degradation does not affect the secondary structure of the protein; Homo sapiens [Zhang 2015]
- in 50 mM MES, pH 6.5, 500 mM NaCl, 10 mM CaCl2, 1.0 mM ZnCl2, and decreasing concentrations of urea (4-0 M); Homo sapiens [Taylor 2011]
- recombinant enzyme form inclusion bodies after expression in Escherichia coli; Homo sapiens [Deng 2000]

Application:
- analysis (MMP-13 expression might be an indicator for increased extracellular matrix remodeling and early signs of vertebral compression in farmed Atlantic salmon); Salmo salar [Wargelius 2010]
- analysis (generation of a neutralizing antibody specifc for the active form of MMP-13, but not for the latent form, or other MMPs. antibody can be used to measure active MMP-13 selectively by an enzyme-linked immunosorbet assay. The antibody suppresses the cleavage of type II collagen in human articular chondrocyte cultures, and is thought to inhibit MMP-13 activity effectively); Homo sapiens [Naito 2012]
- diagnostics (MMP-13 is a predictive markers for cisplatin resistance in head and neck squamous cell cancer); Homo sapiens [Ansell 2009]
- drug development (the enzyme is a target for design of tetracycline-based drugs); Homo sapiens [Fortier 2010]
- medicine (MMP13 is a potential therapeutic target for breast cancer bone metastasis); Mus musculus [Nannuru 2010]
- medicine (abundant expression of enzyme and of matrix metalloproteinase 10 in keratoacanthoma. Frequent expression of transformation-specific enzyme suggests that keratoacanthomas are incomplete squamous cell carcinomas); Homo sapiens [Kuivanen 2006]
- medicine (cartilaginous growth plate abnormalities result from enzyme deficiency in mice phenocopy defects observed in human hereditary chondrodysplasis); Mus musculus [Inada 2004]
- medicine (change of enzyme expression in response to caries attack. Extremely high enzyme mRNA expression in pooled pulp samples of sound and carious teeth, downregulation of enzyme expression during caries progression); Homo sapiens [Sulkala 2004]
- medicine (during gastric ulcer healing, enzyme expression as well as matrix metalloproteinase MMP-2 and MMP-3 are induced in stromal cells of the gastric mucosa bordering the ulcer. Enzyme mRNA is confined to the upper layers of the granulation tissue); Rattus norvegicus [Calabro 2004]
- medicine (expression of enzyme and tissue inhibitor of matrix metalloproteinase, TIMP-1, is regulated by Wnt signaling combined with bone morphogenic protein BMP-2 in osteoblastic differentiation); Mus musculus [Nakashima 2006]
- medicine (high level of enzyme expression by fibroblasts achieved by adenoviral gene delivery results in potent enhancement of remodeling and contraction of 3D collagen); Homo sapiens [Toriseva 2006]
- medicine (mRNA expressions of matrix metalloproteinase-13 is significantly enhanced in osteoarthritis subchondral bone osteoblasts compared to subchondral bone osteoblasts without osteoarthritis. The expressions of this gene is greater in patients with severe cartilage damage than in those with mild cartilage damage); Homo sapiens [Sakao 2008]
- medicine (orally active and specific matrix metalloproteinase-13 inhibitors for the treatment of osteoarthritis. Two series, quinazolinones and pyrido[3,4-d]pyrimidin-4-ones, that are potent and specific MMP-13 inhibitors, some of which are orally bioavailable. These specific MMP-13 inhibitors, occupying the unique S1'-specificity pocket, do not bind to the Zn2+ ion, effectively preventing cartilage damage in animal models of osteoarthritis without inducing musculoskeletal side effects when given at extremely high doses to rats); Rattus norvegicus [Li 2008]
- medicine (patients with alcoholic liver cirrhosis (stage A, B, C) display increased blood serum levels of MMP13 and reduced concentrations of glutamic acid and glutamine compared to the control group. No significant differences are observed in the activity of MMP1 in alcoholics with or without liver cirrhosis or in controls); Homo sapiens [Prystupa 2015]
- medicine (percentage of enzyme-positive cutaneous malignant melanomas correlates significantly and positively with the mitotic index in invasive cutaneous malignant melanoma. No significant association between tumoral enzyme expression and relapse-free survival in patients with invasive cutaneous malignant melanoma); Homo sapiens [Corte 2006]
- medicine (selective inhibition of enzyme to inhibit cleavage of fibromodulin as a treatment for patients suffering from arthritis); Bos taurus [Heathfield 2004]
- medicine (selective inhibitors for enzyme for potential use in treatment of osteoarthritis); Homo sapiens [Kim 2005]
- medicine (tumor-derived, but not stromal fibroblast-derived, MMP-13 correlates with aggressive tumor phenotypes, and inversely correlated with the overall survival of breast cancer patients. MMP-13 may serve as an independent prognostic factor for invasive breast cancer patients. MMP-13 may be particularly useful as a prognostic marker when evaluated along with Her-2/neu and lymph node status); Homo sapiens [Zhang 2008]

Names used:
- MMP-13 belongs to the collagenase family; Homo sapiens [Gao 2010]
- MMP-13 is the third member in the collagenase subfamily of proteases; Ictalurus punctatus [Jiang 2010]
- collagenase; Rattus norvegicus, Mus musculus, Homo sapiens [Tsai 2010, Lederle 2010, Kardesler 2010, Kim 2010]
- collagenase 3; Rattus norvegicus, Mus musculus, Homo sapiens [Nakamura 2004, Yang 2009, De Savi 2011, Satish Kumar 2019]
- collagenase-3; Bos taurus, Gallus gallus, Homo sapiens, Mus musculus, Ictalurus punctatus, Rattus norvegicus [Bakke 2004, Zijlstra 2004, Ahmad 2009a, Li 2009, Lecomte 2011, Jiang 2010, Varga 2009, Li 2011, Cho 2010, Li 2010]
- M10.013 (Merops-ID); Bos taurus, Rattus norvegicus, Xenopus laevis, Equus caballus, Homo sapiens, Mus musculus [Boeckmann 2003, Heikkilae 2002, Leeman 2002, Knaeuper 1996, Knaeuper 1997, Barmina 1999, Deng 2000, Gomis-Rueth 1996, Botos 1999, Zhang 2000, Moy 2000]
- matrix metalloproteinase 13; Bos taurus, Mus musculus, Homo sapiens, Rattus norvegicus, Canis lupus familiaris, Salmo salar [Danfelter 2007, Behonick 2007, Rodriguez Faba 2007, Baragi 2009, Borzi 2010, Settle 2010, Kumamoto 2009, Wargelius 2010, Leonardi 2010]
- matrix metalloproteinase-13; Bos taurus, Rattus norvegicus, Xenopus laevis, Equus caballus, Homo sapiens, Mus musculus, Gallus gallus [Boeckmann 2003, Heikkilae 2002, Leeman 2002, Knaeuper 1996, Knaeuper 1997, Barmina 1999, Deng 2000, Gomis-Rueth 1996, Botos 1999, Zhang 2000, Moy 2000, Zijlstra 2004, Leonardi 2007, Leonardi 2008, Suri 2008, Fallowfield 2007, Maskos 2007, Mukhin 2006, Leivonen 2006, Cuadrado 2009, Monovich 2009, Sakao 2008, Ahmad 2009a]
- MMP-13; Bos taurus, Rattus norvegicus, Xenopus laevis, Equus caballus, Homo sapiens, Mus musculus, Gallus gallus, Canis lupus familiaris, Oryctolagus cuniculus, Ictalurus punctatus, Salmo salar [Boeckmann 2003, Heikkilae 2002, Leeman 2002, Knaeuper 1996, Knaeuper 1997, Barmina 1999, Deng 2000, Gomis-Rueth 1996, Botos 1999, Zhang 2000, Moy 2000, Bakke 2004, Nakamura 2004, Calabro 2004, Zijlstra 2004, Leonardi 2007, Leonardi 2008, Suri 2008, Danfelter 2007, Maskos 2007, Mukhin 2006, Leivonen 2006, Rodriguez Faba 2007, Zhang 2008, Monovich 2009]
- MMP-13; further papers [Sakao 2008, Ahmad 2009a, Kolodziej 2010a, Luukkaa 2009, Tsai 2010, Ansell 2009, Hattori 2009, Fukui 2010, Emingil 2010, Choi 2009, Boileau 2009, Rasheed 2009, Baragi 2009, Akhtar 2010, Borzi 2010, Settle 2010, Lu 2010, Achari 2009, Li 2009, Heim-Riether 2009, Kolodziej 2010b, Gao 2010, Schnute 2010, Ziegler 2010, Tardif 2009]

References:
[Boeckmann 2003] Boeckmann, B.; Bairoch, A.; Apweiler, R.; Blatter, M.C.; Estreicher, A.; Gasteiger, E.; Martin M.J.; Michoud, K.; O'Donovan, C.; Phan, I.; Pilbout, S.; Schneider, M. The SWISS-PROT protein knowledgebase and its supplement TrEMBL (2003), Nucleic Acids Res., 31, 365-370.
[Heikkilae 2002] Heikkilae, P.; Teronen, O.; Moilanen, M.; Konttinen, Y.T.; Hanemaaijer, R.; Laitinen, M.; Maisi, P.; van der Pluijm, G.; Bartlett, J.D.; Salo, T.; Sorsa, T. Bisphosphonates inhibit stromelysin-1 (MMP-3), matrix metalloelastase (MMP-12), collagenase-3 (MMP-13) and enamelysin (MMP-20), but not urokinase-type plasminogen activator, and diminish invasion and migration of human malignant and endothelial cell lines (2002), Anticancer Drugs, 13, 245-254.
[Leeman 2002] Leeman, M.F.; Curran, S.; Murray, G.I. The structure, regulation, and function of human matrix metalloproteinase-13 (2002), Crit. Rev. Biochem. Mol. Biol., 37, 149-166.
[Knaeuper 1996] Knaeuper, V.; Lopez-Otin, C.; Smith, B.; Knight, G.; Murphy, G. Biochemical characterization of human collagenase-3 (1996), J. Biol. Chem., 271, 1544-1550.
[Knaeuper 1997] Knaeuper, V.; Cowell, S.; Smith, B.; Lopez-Otin, C.; O'Shea, M.; Morris, H.; Zardi, L.; Murphy, G. The role of the C-terminal domain of human collagenase-3 (MMP-13) in the activation of procollagenase-3, substrate specificity, and tissue inhibitor of metalloproteinase interaction (1997), J. Biol. Chem., 272, 7608-7616.
[Barmina 1999] Barmina, O.Y.; Walling, H.W.; Fiacco, G.J.; Freije, J.M.; Lopez-Otin, C.; Jeffrey, J.J.; Partridge, N.C. Collagenase-3 binds to a specific receptor and requires the low density lipoprotein receptor-related protein for internalization (1999), J. Biol. Chem., 274, 30087-30093.
[Deng 2000] Deng, S.J.; Bickett, D.M.; Mitchell, J.L.; Lambert, M.H.; Blackburn, R.K.; Carter, H.L., 3rd; Neugebauer, J.; Pahel, G.; Weiner, M.P.; Moss, M.L. Substrate specificity of human collagenase 3 assessed using a phage-displayed peptide library (2000), J. Biol. Chem., 275, 31422-31427.
[Gomis-Rueth 1996] Gomis-Rueth, F.X.; Gohlke, U.; Betz, M.; Knauper, V.; Murphy, G.; Lopez-Otin, C.; Bode, W. The helping hand of collagenase-3 (MMP-13): 2.7 A crystal structure of its C-terminal haemopexin-like domain (1996), J. Mol. Biol., 264, 556-566.
[Botos 1999] Botos, I.; Meyer, E.; Swanson, S.M.; Lemaitre, V.; Eeckhout, Y.; Meyer, E.F. Structure of recombinant mouse collagenase-3 (MMP-13) (1999), J. Mol. Biol., 292, 837-844.
[Zhang 2000] Zhang, X.; Gonnella, N.C.; Koehn, J.; Pathak, N.; Ganu, V.; Melton, R.; Parker, D.; Hu, S.I.; Nam, K.Y. Solution structure of the catalytic domain of human collagenase-3 (MMP-13) complexed to a potent non-peptidic sulfonamide inhibitor: binding comparison with stromelysin-1 and collagenase-1 (2000), J. Mol. Biol., 301, 513-524.
[Moy 2000] Moy, F.J.; Chanda, P.K.; Chen, J.M.; Cosmi, S.; Edris, W.; Levin, J.I.; Powers, R. High-resolution solution structure of the catalytic fragment of human collagenase-3 (MMP-13) complexed with a hydroxamic acid inhibitor (2000), J. Mol. Biol., 302, 671-689.
[Bakke 2004] Bakke, L.J.; Li, Q.; Cassar, C.A.; Dow, M.P.; Pursley, J.R.; Smith, G.W. Gonadotropin surge-induced differential upregulation of collagenase-1 (MMP-1) and collagenase-3 (MMP-13) mRNA and protein in bovine preovulatory follicles (2004), Biol. Reprod., 71, 605-612.
[Kim 2005] Kim, S.H.; Pudzianowski, A.T.; Leavitt, K.J.; Barbosa, J.; McDonnell, P.A.; Metzler, W.J.; Rankin, B.M.; Liu, R.; Vaccaro, W.; Pitts, W. Structure-based design of potent and selective inhibitors of collagenase-3 (MMP-13) (2005), Bioorg. Med. Chem. Lett., 15, 1101-1106.
[Nakamura 2004] Nakamura, H.; Sato, G.; Hirata, A.; Yamamoto, T. Immunolocalization of matrix metalloproteinase-13 on bone surface under osteoclasts in rat tibia (2004), Bone, 34, 48-56.
[Sulkala 2004] Sulkala, M.; Paeaekkoenen, V.; Larmas, M.; Salo, T.; Tjaederhane, L. Matrix metalloproteinase-13 (MMP-13, collagenase-3) is highly expressed in human tooth pulp (2004), Connect. Tissue Res., 45, 231-237.
[Calabro 2004] Calabro, A.; Grappone, C.; Pellegrini, G.; Evangelista, S.; Tramontana, M.; Schuppan, D.; Herbst, H.; Milani, S. Spatial and temporal pattern of expression of interstitial collagenase, stromelysin/transin, gelatinase A, and TIMP-1 during experimental gastric ulcer healing (2004), Digestion, 70, 127-138.
[Nakashima 2006] Nakashima, A.; Tamura, M. Regulation of matrix metalloproteinase-13 and tissue inhibitor of matrix metalloproteinase-1 gene expression by WNT3A and bone morphogenetic protein-2 in osteoblastic differentiation (2006), Front. Biosci., 11, 1667-1678.
[Corte 2006] Corte, M.D.; Gonzalez, L.O.; Corte, M.G.; Quintela, I.; Pidal, I.; Bongera, M.; Vizoso, F. Collagenase-3 (MMP-13) expression in cutaneous malignant melanoma (2006), Int. J. Biol. Markers, 20, 242-248.
[Zijlstra 2004] Zijlstra, A.; Aimes, R.T.; Zhu, D.; Regazzoni, K.; Kupriyanova, T.; Seandel, M.; Deryugina, E.I.; Quigley, J.P. Collagenolysis-dependent angiogenesis mediated by matrix metalloproteinase-13 (collagenase-3) (2004), J. Biol. Chem., 279, 27633-27645.
[Heathfield 2004] Heathfield, T.F.; Oennerfjord, P.; Dahlberg, L.; Heinegard, D. Cleavage of fibromodulin in cartilage explants involves removal of the N-terminal tyrosine sulfate-rich region by proteolysis at a site that is sensitive to matrix metalloproteinase-13 (2004), J. Biol. Chem., 279, 6286-6295.
[Toriseva 2006] Toriseva, M.J.; Ala-Aho, R.; Karvinen, J.; Baker, A.H.; Marjomaeki, V.S.; Heino, J.; Kaehaeri, V.M. Collagenase-3 (MMP-13) enhances remodeling of three-dimensional collagen and promotes survival of human skin fibroblasts (2006), J. Invest. Dermatol., 127, 49-59.
[Kuivanen 2006] Kuivanen, T.T.; Jeskanen, L.; Kylloenen, L.; Impola, U.; Saarialho-Kere, U.K. Transformation-specific matrix metalloproteinases, MMP-7 and MMP-13, are present in epithelial cells of keratoacanthomas (2006), Mod. Pathol., 19, 1203-1212.
[Inada 2004] Inada, M.; Wang, Y.; Byrne, M.H.; Rahman, M.U.; Miyaura, C.; Lopez-Otin, C.; Krane, S.M. Critical roles for collagenase-3 (Mmp13) in development of growth plate cartilage and in endochondral ossification (2004), Proc. Natl. Acad. Sci. USA, 101, 17192-17197.
[Leonardi 2007] Leonardi, R.; Talic, N.F.; Loreto, C. MMP-13 (collagenase 3) immunolocalisation during initial orthodontic tooth movement in rats (2007), Acta Histochem., 109, 215-220.
[Leonardi 2008] Leonardi, R.; Loreto, C.; Barbato, E.; Caltabiano, R.; Lombardo, C.; Musumeci, G.; Muzio, L.L. MMP-13 (collagenase 3) localization in human temporomandibular joint discs with internal derangement (2008), Acta Histochem., 110, 314-318.
[Suri 2008] Suri, L.; Damoulis, P.D.; Le, T.; Gagari, E. Expression of MMP-13 (collagenase-3) in long-term cultures of human dental pulp cells (2008), Arch. Oral Biol., 53, 791-799.
[Danfelter 2007] Danfelter, M.; Oennerfjord, P.; Heinegard, D. Fragmentation of proteins in cartilage treated with interleukin-1: Specific cleavage of type IX collagen by matrix metalloproteinase 13 releases the NC4 domain (2007), J. Biol. Chem., 282, 36933-36941.
[Fallowfield 2007] Fallowfield, J.A.; Mizuno, M.; Kendall, T.J.; Constandinou, C.M.; Benyon, R.C.; Duffield, J.S.; Iredale, J.P. Scar-associated macrophages are a major source of hepatic matrix metalloproteinase-13 and facilitate the resolution of murine hepatic fibrosis (2007), J. Immunol., 178, 5288-5295.
[Maskos 2007] Maskos, K.; Lang, R.; Tschesche, H.; Bode, W. Flexibility and variability of TIMP binding: X-ray structure of the complex between collagenase-3/MMP-13 and TIMP-2 (2007), J. Mol. Biol., 366, 1222-1231.
[Mukhin 2006] Mukhin, Y.V.; Gooz, M.; Raymond, J.R.; Garnovskaya, M.N. Collagenase-2 and -3 mediate epidermal growth factor receptor transactivation by bradykinin B2 receptor in kidney cells (2006), J. Pharmacol. Exp. Ther., 318, 1033-1043.
[Leivonen 2006] Leivonen, S.K.; Ala-Aho, R.; Koli, K.; Grenman, R.; Peltonen, J.; Kaehaeri, V.M. Activation of Smad signaling enhances collagenase-3 (MMP-13) expression and invasion of head and neck squamous carcinoma cells (2006), Oncogene, 25, 2588-2600.
[Behonick 2007] Behonick, D.J.; Xing, Z.; Lieu, S.; Buckley, J.M.; Lotz, J.C.; Marcucio, R.S.; Werb, Z.; Miclau, T.; Colnot, C. Role of matrix metalloproteinase 13 in both endochondral and intramembranous ossification during skeletal regeneration (2007), PLoS ONE, 2, e1150.
[Rodriguez Faba 2007] Rodriguez Faba, O.; Fernandez Gomez, J.M.; Palou Redorta, J.; Escaf Barmadah, S.; Vizoso, F.; Villavicencio Mavrich, H. Significance of collagenase 3 (matrix metalloproteinase 13) in invasive bladder cancer: correlation with pathological parameters (2007), Urol. Int., 78, 140-144.
[Zhang 2008] Zhang, B.; Cao, X.; Liu, Y.; Cao, W.; Zhang, F.; Zhang, S.; Li, H.; Ning, L.; Fu, L.; Niu, Y.; Niu, R.; Sun, B.; Hao, X. Tumor-derived matrix metalloproteinase-13 (MMP-13) correlates with poor prognoses of invasive breast cancer (2008), BMC Cancer, 8, 83.
[Cuadrado 2009] Cuadrado, E.; Rosell, A.; Borrell-Pages, M.; Garcia-Bonilla, L.; Hernandez-Guillamon, M.; Ortega-Aznar, A.; Montaner, J. Matrix metalloproteinase-13 is activated and is found in the nucleus of neural cells after cerebral ischemia (2009), J. Cereb. Blood Flow Metab., 29, 398-410.
[Li 2008] Li, J.J.; Nahra, J.; Johnson, A.R.; Bunker, A.; OBrien, P.; Yue, W.S.; Ortwine, D.F.; Man, C.F.; Baragi, V.; Kilgore, K.; Dyer, R.D.; Han, H.K. Quinazolinones and pyrido[3,4-d]pyrimidin-4-ones as orally active and specific matrix metalloproteinase-13 inhibitors for the treatment of osteoarthritis (2008), J. Med. Chem., 51, 835-841.
[Monovich 2009] Monovich, L.G.; Tommasi, R.A.; Fujimoto, R.A.; Blancuzzi, V.; Clark, K.; Cornell, W.D.; Doti, R.; Doughty, J.; Fang, J.; Farley, D.; Fitt, J.; Ganu, V.; Goldberg, R.; Goldstein, R.; Lavoie, S.; Kulathila, R.; Macchia, W.; Parker, D.T.; Melton, R.; OByrne, E.; Pastor, G.; Pellas, T.; Quadros, E.; Reel, N. Discovery of potent, selective, and orally active carboxylic acid based inhibitors of matrix metalloproteinase-13 (2009), J. Med. Chem., 52, 3523-3538.
[Sakao 2008] Sakao, K.; Takahashi, K.A.; Mazda, O.; Arai, Y.; Tonomura, H.; Inoue, A.; Saito, M.; Fujioka, M.; Takamiya, H.; Imanishi, J.; Kubo, T. Enhanced expression of interleukin-6, matrix metalloproteinase-13, and receptor activator of NF-kappaB ligand in cells derived from osteoarthritic subchondral bone (2008), J. Orthop. Sci., 13, 202-210.
[Ahmad 2009a] Ahmad, R.; Sylvester, J.; Ahmad, M.; Zafarullah, M. Adaptor proteins and Ras synergistically regulate IL-1-induced ADAMTS-4 expression in human chondrocytes (2009), J. Immunol., 182, 5081-5087.
[Kolodziej 2010a] Kolodziej, S.A.; Hockerman, S.L.; Boehm, T.L.; Carroll, J.N.; DeCrescenzo, G.A.; McDonald, J.J.; Mischke, D.A.; Munie, G.E.; Fletcher, T.R.; Rico, J.G.; Stehle, N.W.; Swearingen, C.; Becker, D.P. Orally bioavailable dual MMP-1/MMP-14 sparing, MMP-13 selective alpha-sulfone hydroxamates (2010), Bioorg. Med. Chem. Lett., 20, 3557-3560.
[Luukkaa 2009] Luukkaa, H.; Klemi, P.; Leivo, I.; Maekitie, A.A.; Irish, J.; Gilbert, R.; Perez-Ordonez, B.; Hirsimaeki, P.; Vahlberg, T.; Kivisaari, A.; Kaehaeri, V.M.; Grenman, R. Expression of matrix metalloproteinase-1, -7, -9, -13, Ki-67, and HER-2 in epithelial-myoepithelial salivary gland cancer (2009), Head Neck, 32, 1019-1027.
[Tsai 2010] Tsai, W.C.; Hsu, C.C.; Chang, H.N.; Lin, Y.C.; Lin, M.S.; Pang, J.H. Ibuprofen upregulates expressions of matrix metalloproteinase-1, -8, -9, and -13 without affecting expressions of types I and III collagen in tendon cells (2010), J. Orthop. Res., 28, 487-491.
[Ansell 2009] Ansell, A.; Jerhammar, F.; Ceder, R.; Grafstroem, R.; Grenman, R.; Roberg, K. Matrix metalloproteinase-7 and -13 expression associate to cisplatin resistance in head and neck cancer cell lines (2009), Oral Oncol., 45, 866-871.
[Hattori 2009] Hattori, N.; Mochizuki, S.; Kishi, K.; Nakajima, T.; Takaishi, H.; DArmiento, J.; Okada, Y. MMP-13 plays a role in keratinocyte migration, angiogenesis, and contraction in mouse skin wound healing (2009), Am. J. Pathol., 175, 533-546.
[Fukui 2010] Fukui, T.; Suga, T.; Iida, R.H.; Morito, M.; Luan, X.; Diekwisch, T.G.; Nakamura, Y.; Yamane, A. BMP-2 regulates the formation of oral sulcus in mouse tongue by altering the balance between TIMP-1 and MMP-13 (2010), Anat. Rec. (Hoboken), 293, 1408-1415.
[Emingil 2010] Emingil, G.; Afacan, B.; Tervahartiala, T.; Toez, H.; Atilla, G.; Sorsa, T. GCF and serum myeloperoxidase and matrix metalloproteinase-13 levels in renal transplant patients (2010), Arch. Oral Biol., 55, 719-727.
[Choi 2009] Choi, H.M.; Lee, Y.A.; Lee, S.H.; Hong, S.J.; Hahm, D.H.; Choi, S.Y.; Yang, H.I.; Yoo, M.C.; Kim, K.S. Adiponectin may contribute to synovitis and joint destruction in rheumatoid arthritis by stimulating vascular endothelial growth factor, matrix metalloproteinase-1, and matrix metalloproteinase-13 expression in fibroblast-like synoviocytes more than proinflammatory mediators (2009), Arthritis Res. Ther., 11, R161.
[Boileau 2009] Boileau, C.; Martel-Pelletier, J.; Caron, J.; Msika, P.; Guillou, G.B.; Baudouin, C.; Pelletier, J.P. Protective effects of total fraction of avocado/soybean unsaponifiables on the structural changes in experimental dog osteoarthritis: inhibition of nitric oxide synthase and matrix metalloproteinase-13 (2009), Arthritis Res. Ther., 11, R41.
[Rasheed 2009] Rasheed, Z.; Anbazhagan, A.N.; Akhtar, N.; Ramamurthy, S.; Voss, F.R.; Haqqi, T.M. Green tea polyphenol epigallocatechin-3-gallate inhibits advanced glycation end product-induced expression of tumor necrosis factor-alpha and matrix metalloproteinase-13 in human chondrocytes (2009), Arthritis Res. Ther., 11, R71.
[Baragi 2009] Baragi, V.M.; Becher, G.; Bendele, A.M.; Biesinger, R.; Bluhm, H.; Boer, J.; Deng, H.; Dodd, R.; Essers, M.; Feuerstein, T. et al. A new class of potent matrix metalloproteinase 13 inhibitors for potential treatment of osteoarthritis: Evidence of histologic and clinical efficacy without musculoskeletal toxicity in rat models (2009), Arthritis Rheum., 60, 2008-2018.
[Akhtar 2010] Akhtar, N.; Rasheed, Z.; Ramamurthy, S.; Anbazhagan, A.N.; Voss, F.R.; Haqqi, T.M. MicroRNA-27b regulates the expression of matrix metalloproteinase 13 in human osteoarthritis chondrocytes (2010), Arthritis Rheum., 62, 1361-1371.
[Borzi 2010] Borzi, R.M.; Olivotto, E.; Pagani, S.; Vitellozzi, R.; Neri, S.; Battistelli, M.; Falcieri, E.; Facchini, A.; Flamigni, F.; Penzo, M.; Platano, D.; Santi, S.; Facchini, A.; Marcu, K.B. Matrix metalloproteinase 13 loss associated with impaired extracellular matrix remodeling disrupts chondrocyte differentiation by concerted effects on multiple regulatory factors (2010), Arthritis Rheum., 62, 2370-2381.
[Settle 2010] Settle, S.; Vickery, L.; Nemirovskiy, O.; Vidmar, T.; Bendele, A.; Messing, D.; Ruminski, P.; Schnute, M.; Sunyer, T. Cartilage degradation biomarkers predict efficacy of a novel highly selective matrix metalloproteinase 13 inhibitor in a dog model of osteoarthritis: Multivariate analysis confirmed that modulation of type II collagen aggrecan degradation peptides paralle (2010), Arthritis Rheum., 62, 3006-3015.
[Lu 2010] Lu, D.Y.; Leung, Y.M.; Cheung, C.W.; Chen, Y.R.; Wong, K.L. Glial cell line-derived neurotrophic factor induces cell migration and matrix metalloproteinase-13 expression in glioma cells (2010), Biochem. Pharmacol., 80, 1201-1209.
[Achari 2009] Achari, Y.; Lu, T.; Katzenellenbogen, B.S.; Hart, D.A. Distinct roles for AF-1 and -2 of ER-alpha in regulation of MMP-13 promoter activity (2009), Biochim. Biophys. Acta, 1792, 211-220.
[Li 2009] Li, W.; Hu, Y.; Li, J.; Thomason, J.R.; DeVincentis, D.; Du, X.; Wu, J.; Hotchandani, R.; Rush, T.S.; Skotnicki, J.S.; Tam, S.; Chockalingam, P.S.; Morris, E.A.; Levin, J.I. 3,4-Disubstituted benzofuran P1 MMP-13 inhibitors: optimization of selectivity and reduction of protein binding (2009), Bioorg. Med. Chem. Lett., 19, 4546-4550.
[Heim-Riether 2009] Heim-Riether, A.; Taylor, S.J.; Liang, S.; Gao, D.A.; Xiong, Z.; Michael August, E.; Collins, B.K.; Farmer, B.T.; Haverty, K.; Hill-Drzewi, M.; Junker, H.D.; Mariana Margarit, S.; Moss, N.; Neumann, T.; Proudfoot, J.R.; Keenan, L.S.; Sekul, R.; Zhang, Q.; Li, J.; Farrow, N.A. Improving potency and selectivity of a new class of non-Zn-chelating MMP-13 inhibitors (2009), Bioorg. Med. Chem. Lett., 19, 5321-5324.
[Kolodziej 2010b] Kolodziej, S.A.; Hockerman, S.L.; DeCrescenzo, G.A.; McDonald, J.J.; Mischke, D.A.; Munie, G.E.; Fletcher, T.R.; Stehle, N.; Swearingen, C.; Becker, D.P. MMP-13 selective isonipecotamide alpha-sulfone hydroxamates (2010), Bioorg. Med. Chem. Lett., 20, 3561-3564.
[Gao 2010] Gao, D.A.; Xiong, Z.; Heim-Riether, A.; Amodeo, L.; August, E.M.; Cao, X.; Ciccarelli, L.; Collins, B.K.; Harrington, K.; Haverty, K.; Hill-Drzewi, M.; Li, X.; Liang, S.; Margarit, S.M.; Moss, N.; Nagaraja, N.; Proudfoot, J.; Roman, R.; Schlyer, S.; Keenan, L.S.; Taylor, S.; Wellenzohn, B.; Wiedenmayer, D.; Li, J.; Farrow, N.A. SAR studies of non-zinc-chelating MMP-13 inhibitors: improving selectivity and metabolic stability (2010), Bioorg. Med. Chem. Lett., 20, 5039-5043.
[Schnute 2010] Schnute, M.E.; OBrien, P.M.; Nahra, J.; Morris, M.; Howard Roark, W.; Hanau, C.E.; Ruminski, P.G.; Scholten, J.A.; Fletcher, T.R.; Hamper, B.C.; Carroll, J.N.; Patt, W.C.; Shieh, H.S.; Collins, B.; Pavlovsky, A.G.; Palmquist, K.E.; Aston, K.W.; Hitchcock, J.; Rogers, M.D.; McDonald, J.; Johnson, A.R.; Munie, G.E. Discovery of (pyridin-4-yl)-2H-tetrazole as a novel scaffold to identify highly selective matrix metalloproteinase-13 inhibitors for the treatment of osteoarthritis (2010), Bioorg. Med. Chem. Lett., 20, 576-580.
[Ziegler 2010] Ziegler, N.; Alonso, A.; Steinberg, T.; Woodnutt, D.; Kohl, A.; Muessig, E.; Schulz, S.; Tomakidi, P. Mechano-transduction in periodontal ligament cells identifies activated states of MAP-kinases p42/44 and p38-stress kinase as a mechanism for MMP-13 expression (2010), BMC Cell Biol., 11, 10.
[Tardif 2009] Tardif, G.; Hum, D.; Pelletier, J.; Duval, N.; Martel-Pelletier, J. Regulation of the IGFBP-5 and MMP-13 genes by the microRNAs miR-140 and miR-27a in human osteoarthritic chondrocytes (2009), BMC Musculoskelet. Disord., 10, 148.
[Nannuru 2010] Nannuru, K.C.; Futakuchi, M.; Varney, M.L.; Vincent, T.M.; Marcusson, E.G.; Singh, R.K. Matrix metalloproteinase (MMP)-13 regulates mammary tumor-induced osteolysis by activating MMP9 and transforming growth factor-beta signaling at the tumor-bone interface (2010), Cancer Res., 70, 3494-3504.
[Lederle 2010] Lederle, W.; Hartenstein, B.; Meides, A.; Kunzelmann, H.; Werb, Z.; Angel, P.; Mueller, M.M. MMP13 as a stromal mediator in controlling persistent angiogenesis in skin carcinoma (2010), Carcinogenesis, 31, 1175-1184.
[Lecomte 2011] Lecomte, J.; Louis, K.; Detry, B.; Blacher, S.; Lambert, V.; Bekaert, S.; Munaut, C.; Paupert, J.; Blaise, P.; Foidart, J.M.; Rakic, J.M.; Krane, S.M.; Noel, A. Bone marrow-derived mesenchymal cells and MMP13 contribute to experimental choroidal neovascularization (2011), Cell. Mol. Life Sci., 68, 677-686.
[Jiang 2010] Jiang, Y.; Abernathy, J.W.; Peatman, E.; Liu, H.; Wang, S.; Xu, D.H.; Kucuktas, H.; Klesius, P.; Liu, Z. Identification and characterization of matrix metalloproteinase-13 sequence structure and expression during embryogenesis and infection in channel catfish (Ictalurus punctatus) (2010), Dev. Comp. Immunol., 34, 590-597.
[Varga 2009] Varga, F.; Rumpler, M.; Spitzer, S.; Karlic, H.; Klaushofer, K. Osteocalcin attenuates T3- and increases vitamin D3-induced expression of MMP-13 in mouse osteoblasts (2009), Endocr. J., 56, 441-450.
[Kumamoto 2009] Kumamoto, K.; Fujita, K.; Kurotani, R.; Saito, M.; Unoki, M.; Hagiwara, N.; Shiga, H.; Bowman, E.D.; Yanaihara, N.; Okamura, S.; Nagashima, M.; Miyamoto, K.; Takenoshita, S.; Yokota, J.; Harris, C.C. ING2 is upregulated in colon cancer and increases invasion by enhanced MMP13 expression (2009), Int. J. Cancer, 125, 1306-1315.
[Wargelius 2010] Wargelius, A.; Fjelldal, P.; Grini, A.; Gil-Martens, L.; Kvamme, B.; Hansen, T. MMP-13 (Matrix MetalloProteinase 13) expression might be an indicator for increased ECM remodeling and early signs of vertebral compression in farmed Atlantic salmon (Salmo salar L.) (2010), J. Appl. Ichthyol., 26, 366-371.
[Yang 2009] Yang, C.M.; Hsieh, H.L.; Yao, C.C.; Hsiao, L.D.; Tseng, C.P.; Wu, C.B. Protein kinase C-delta transactivates platelet-derived growth factor receptor-alpha in mechanical strain-induced collagenase 3 (matrix metalloproteinase-13) expression by osteoblast-like cells (2009), J. Biol. Chem., 284, 26040-26050.
[Shimizu 2010] Shimizu, E.; Selvamurugan, N.; Westendorf, J.J.; Olson, E.N.; Partridge, N.C. HDAC4 represses matrix metalloproteinase-13 transcription in osteoblastic cells, and parathyroid hormone controls this repression (2010), J. Biol. Chem., 285, 9616-9626.
[Pirhan 2009] Pirhan, D.; Atilla, G.; Emingil, G.; Tervahartiala, T.; Sorsa, T.; Berdeli, A. MMP-13 promoter polymorphisms in patients with chronic periodontitis: effects on GCF MMP-13 levels and outcome of periodontal therapy (2009), J. Clin. Periodontol., 36, 474-481.
[Fortier 2010] Fortier, L.A.; Motta, T.; Greenwald, R.A.; Divers, T.J.; Mayr, K.G. Synoviocytes are more sensitive than cartilage to the effects of minocycline and doxycycline on IL-1alpha and MMP-13-induced catabolic gene responses (2010), J. Orthop. Res., 28, 522-528.
[Li 2011] Li, J.J.; Johnson, A.R. Selective MMP13 inhibitors (2011), Med. Res. Rev., 31, 863-894.
[Kardesler 2010] Kardesler, L.; Biyikoglu, B.; Cetinkalp, S.; Pitkala, M.; Sorsa, T.; Buduneli, N. Crevicular fluid matrix metalloproteinase-8, -13, and TIMP-1 levels in type 2 diabetics (2010), Oral Dis., 16, 476-481.
[Leonardi 2010] Leonardi, R.; Matthews, J.B.; Caltabiano, R.; Greco, M.; Lombardo, C.; Loreto, C.; Santarelli, A.; Muzio, L.L. MMP-13 expression in keratocyst odontogenic tumour associated with NBCCS and sporadic keratocysts (2010), Oral Dis., 16, 795-800.
[Kim 2010] Kim, K.S.; Choi, H.M.; Lee, Y.A.; Choi, I.A.; Lee, S.H.; Hong, S.J.; Yang, H.I.; Yoo, M.C. Expression levels and association of gelatinases MMP-2 and MMP-9 and collagenases MMP-1 and MMP-13 with VEGF in synovial fluid of patients with arthritis (2010), Rheumatol. Int., 31, 543-547.
[Cho 2010] Cho, B.S.; Roelofs, K.J.; Ford, J.W.; Henke, P.K.; Upchurch, G.R. Decreased collagen and increased matrix metalloproteinase-13 in experimental abdominal aortic aneurysms in males compared with females (2010), Surgery, 147, 258-267.
[Li 2010] Li, C.H.; Cheng, Y.W.; Liao, P.L.; Yang, Y.T.; Kang, J.J. Chloramphenicol causes mitochondrial stress, decreases ATP biosynthesis, induces matrix metalloproteinase-13 expression, and solid-tumor cell invasion (2010), Toxicol. Sci., 116, 140-150.
[De Savi 2011] De Savi, C.; Morley, A.D.; Ting, A.; Nash, I.; Karabelas, K.; Wood, C.M.; James, M.; Norris, S.J.; Karoutchi, G.; Rankine, N.; Hamlin, G.; Macfaul, P.A.; Ryan, D.; Baker, S.V.; Hargreaves, D.; Gerhardt, S. Selective non zinc binding inhibitors of MMP13 (2011), Bioorg. Med. Chem. Lett., 21, 4215-4219.
[Zhang 2010] Zhang, L.; Yang, M.; Yang, D.; Cavey, G.; Davidson, P.; Gibson, G. Molecular interactions of MMP-13 C-terminal domain with chondrocyte proteins (2010), Connect. Tissue Res., 51, 230-239.
[Taylor 2011] Taylor, S.J.; Abeywardane, A.; Liang, S.; Muegge, I.; Padyana, A.K.; Xiong, Z.; Hill-Drzewi, M.; Farmer, B.; Li, X.; Collins, B.; Li, J.X.; Heim-Riether, A.; Proudfoot, J.; Zhang, Q.; Goldberg, D.; Zuvela-Jelaska, L.; Zaher, H.; Li, J.; Farrow, N.A. Fragment-based discovery of indole inhibitors of matrix metalloproteinase-13 (2011), J. Med. Chem., 54, 8174-8187.
[Naito 2012] Naito, S.; Takahashi, T.; Onoda, J.; Yamauchi, A.; Kawai, T.; Kishino, J.; Yamane, S.; Fujii, I.; Fukui, N.; Numata, Y. Development of a neutralizing antibody specific for the active form of matrix metalloproteinase-13 (2012), Biochemistry, 51, 8877-8884.
[Satish Kumar 2019] Satish Kumar, K.; Velayutham, R.; Roy, K.K. A systematic computational analysis of human matrix metalloproteinase 13 (MMP-13) crystal structures and structure-based identification of prospective drug candidates as MMP-13 inhibitors repurposable for osteoarthritis (2019), J. Biomol. Struct. Dyn., 12, 1-13 .
[Zhang 2015] Zhang, R.; Zhang, L.; Li, C.; Chen, B.; Li, Q.; Fang, X.; Shen, Y. Refolding of recombinant histidine-tagged catalytic domain of MMP-13 from escherichia coli with ion-exchange chromatography for higher bioactivity (2015), J. Liq. Chromatogr. Relat. Technol., 38, 561-568 .
[Prystupa 2015] Prystupa, A.; Szpetnar, M.; Boguszewska-Czubara, A.; Grzybowski, A.; Sak, J.; Zaluska, W. Activity of MMP1 and MMP13 and amino acid metabolism in patients with alcoholic liver cirrhosis (2015), Med. Sci. Monit., 21, 1008-1014 .
[Zhang 2016] Zhang, X.; Wang, J.; Liu, M.; Wang, S.; Zhang, H.; Zhao, Y. Cloning, expression, purification, and characterization of the catalytic domain of sika deer MMP-13 (2016), Protein Expr. Purif., 127, 16-21 .